Kinetic measurements of one enzymatic reaction
Bacillus subtilis: alpha-amylase (EC 3.2.1.1), amyE (P00691). Source: Kinetic studies by stopped-flow method of hydrolysis of 0-nitrophenyl alpha-maltoside catalyzed by saccharifying alpha-amylase from Bacillus subtilis (PMID 4994527).
  forward direction; rate law Michaelis-Menten; pH 5.3, 17 °C; Km(o-Nitrophenyl-alpha-maltoside) 0.0008 M, concentration(o-Nitrophenyl-alpha-maltoside) 0.00185 M, concentration(unknown compound) 0.00017 M, kcat 6.1 s^-1

Reaction: H2O + o-Nitrophenyl-alpha-maltoside <-> alpha-Maltose + o-Nitrophenol (SABIO-RK)
MetaNetX Reaction: MNXR132444